Relations of Homo sapiens 2-oxoglutarate(2-) in HumanCyc, through Pathway Commons
These relations were computed from reaction records, so a cited paper may support only one of the underlying steps.

2-oxoglutarate(2-) is produced from (R)-2-hydroxyglutarate(2-); (S)-2-hydroxyglutarate(2-); 4-oxoglutaramate; acceptor; oxalatosuccinate(3-) [PMID 9866202, 16489927].
2-oxoglutarate(2-) is used to produce (3S)-3-hydroxy-L-histidine residue; (R)-2-hydroxyglutarate(2-); (R)-3-hydroxy-2-oxo-4-(phosphonatoooxy)butanoate; 2-hydroxyphytanoyl-CoA(4-) [PMID 8954107, 9326940]; 3-hydroxy-L-aspartate residue; acetaldehyde [PMID 12486230]; acetoacetate; adenine; kynurenic acid; xanthurenate [PMID 8908429, 10559215].
2-oxoglutarate(2-) reacts with (S)-3-hydroxybutyrate; 1-methyladenine; 4-(phosphonatooxy)-L-threonine(2-); phytanoyl-CoA [PMID 11555634, 16186124].